Type: synthetic organic

Targets:
D2 receptor [DRD2] (agonist, full agonist; pKi 5.6; human; PMID 7990123)
D3 receptor [DRD3] (agonist, full agonist; pKi 7.7; human; PMID 7990123)

Ligand: 7-trans-OH-PIPAT